Increase, Hepatocellular lipotoxicity leads to Increase, Oxidative Stress
Key event relationship 3745, AOP-Wiki
Upstream event: Increase, Hepatocellular lipotoxicity
Downstream event: Increase, Oxidative Stress

Part of:
- Increased 11β-Hydroxysteroid dehydrogenase type 1 activity leading to MASLD progression via insulin resistance-associated oxidative stress (AOP 625)
- Increased 11β-Hydroxysteroid dehydrogenase type 1 activity leading to MASLD progression via lipogenesis-associated oxidative stress (AOP 628)